Drug: Deproteinized serum
KEGG drug D04372
Also called: Solcoseryl (TN)

Efficacy
Granulation enhancer

Interactions
Drug interaction

Class
Gastrointestinal agent
DG01975  Agents for peptic ulcer
DG02008  Gastric mucosal protectant
DG02008  Gastric mucosal protectant

Classification
Therapeutic category of drugs in Japan > 2  Agents affecting individual organs > 23  Digestive organ agents > 232  Peptic ulcer agents > 2329  Others
Therapeutic category of drugs in Japan > 2  Agents affecting individual organs > 25  Urogenital and anal organ agents > 252  Genital organ agents > 2529  Others
Therapeutic category of drugs in Japan > 2  Agents affecting individual organs > 26  Epidermides > 269  Miscellaneous > 2699  Others
Therapeutic category of drugs in Japan > 4  Agents affecting cellular function > 41  Cellular function activating agents > 419  Miscellaneous > 4199  Others

Comment
an extract from hemolysed blood of young cattle
Therapeutic category: 2329 2529 2699 4199
Product: D04372<JP>

Cross-references
CAS: 68070-90-6
PubChem: 17398078
